Alanine, aspartate and glutamate metabolism
Source: KEGG, through Pathway Commons. Organism: Saccharomyces cerevisiae.
Linked maps: Aminoacyl-tRNA biosynthesis; Aminosugars metabolism; Arginine and proline metabolism; Butanoate metabolism; C5-Branched dibasic acid metabolism; Citrate cycle (TCA cycle); Cyanoamino acid metabolism; Cysteine and methionine metabolism; D-Alanine metabolism; D-Glutamine and D-glutamate metabolism; Glutathione metabolism; Glycine, serine and threonine metabolism; Lysine biosynthesis; Nitrogen metabolism; Porphyrin and chlorophyll metabolism; Purine metabolism; Pyrimidine metabolism; Tetracycline biosynthesis; beta-Alanine metabolism
Pathway Commons derived these pairs by rule from the database's reactions. Any PMIDs belong to those reactions, and may not test the pair.

Network:
Each of ARG1, CPA2 catalyses a step that precedes the step catalysed by GAD1.
GAD1 catalyses a step that precedes the step catalysed by CPA2.
Each of (N(omega)-L-arginino)succinic acid, adenosine 5'-monophosphate, L-citrulline, L-aspartic acid is consumed under control of ARG1.
L-glutamic acid is consumed under control of CPA2, GAD1.
gamma-aminobutyric acid is consumed under control of GAD1.
hydrogencarbonate is consumed under control of CPA2 [PMID 4684686, 6249820, 8619816].
carbamoyl phosphate is consumed under control of CPA2 [PMID 2995985, 4684686, 8619816].
L-glutamine is consumed under control of CPA2.
Each of glycine, pyruvic acid is used to produce L-alanine, glyoxylic acid.
(N(omega)-L-arginino)succinic acid is used to produce ATP, L-arginine, L-aspartic acid, L-citrulline, fumaric acid.
succinic acid is used to produce succinic semialdehyde.
D-Glucosamine phosphate is used to produce L-glutamine, Neuberg ester.
Neuberg ester is used to produce D-Glucosamine phosphate [PMID 1460020, 10198162, 21310273]; L-glutamic acid.
L-glutamic acid is used to produce 2-oxoglutaric acid, ATP, C03912, L-glutamine, Neuberg ester, ammonia, gamma-aminobutyric acid, hydrogencarbonate.
adenosine 5'-monophosphate is used to produce ATP, L-aspartic acid, L-citrulline.
ammonia is used to produce L-glutamic acid, L-glutamine.
succinic semialdehyde is used to produce succinic acid [PMID 19300440].
L-citrulline is used to produce (N(omega)-L-arginino)succinic acid, adenosine 5'-monophosphate.
Each of L-arginine, fumaric acid is used to produce (N(omega)-L-arginino)succinic acid.
Each of gamma-aminobutyric acid, 2-oxoglutaric acid, C03912 is used to produce L-glutamic acid.
glyoxylic acid is used to produce glycine; pyruvic acid [PMID 1703535, 2158891, 2363689, 3416563, 12899834, 15802217 and 1 more].
L-alanine is used to produce glycine, pyruvic acid.
L-aspartic acid is used to produce (N(omega)-L-arginino)succinic acid, L-asparagine, L-glutamic acid, adenosine 5'-monophosphate.
L-asparagine is used to produce L-aspartic acid, ammonia.
hydrogencarbonate is used to produce L-glutamic acid; carbamoyl phosphate [PMID 4684686, 6249820, 8619816].
carbamoyl phosphate is used to produce ATP, L-glutamine, hydrogencarbonate.
L-glutamine is used to produce D-Glucosamine phosphate, L-asparagine, L-glutamic acid, adenosine 5'-monophosphate, carbamoyl phosphate.
Neuberg ester is used to produce D-Glucosamine phosphate, L-glutamic acid.
ARG1 controls production of (N(omega)-L-arginino)succinic acid, L-aspartic acid, L-citrulline, adenosine 5'-monophosphate.
CPA2 controls production of L-glutamic acid, L-glutamine, hydrogencarbonate; carbamoyl phosphate [PMID 4684686, 6249820, 8619816].
GAD1 controls production of L-glutamic acid, gamma-aminobutyric acid.
glycine reacts with pyruvic acid.
(N(omega)-L-arginino)succinic acid reacts with adenosine 5'-monophosphate, diphosphoric acid.
D-Glucosamine phosphate reacts with L-glutamic acid.
Each of Neuberg ester, L-aspartic acid, hydrogencarbonate reacts with L-glutamine.
L-glutamic acid reacts with ADP, ammonia, carbamoyl phosphate, phosphoric acid.
adenosine 5'-monophosphate reacts with diphosphoric acid.
ammonia reacts with 2-oxoglutaric acid.
L-citrulline reacts with L-aspartic acid.
L-arginine reacts with fumaric acid.
carbon dioxide reacts with gamma-aminobutyric acid.
ADP reacts with carbamoyl phosphate.
glyoxylic acid reacts with L-alanine.
carbamoyl phosphate reacts with phosphoric acid.
L-glutamine reacts with Neuberg ester.

Genes (3): ARG1, CPA2, GAD1
Small molecules (28): (N(omega)-L-arginino)succinic acid; 2-oxoglutaric acid; ADP; ATP; C03912; D-Glucosamine phosphate; L-alanine; L-arginine; L-asparagine; L-aspartic acid; L-citrulline; L-glutamic acid; L-glutamine; Neuberg ester; adenosine 5'-monophosphate; ammonia; carbamoyl phosphate; carbon dioxide; diphosphoric acid; fumaric acid; gamma-aminobutyric acid; glycine; glyoxylic acid; hydrogencarbonate; phosphoric acid; pyruvic acid; succinic acid; succinic semialdehyde